perfluorohexanesulfonic acid (part 1 of 2)
Homo sapiens, Comparative Toxicogenomics Database, MeSH C471071

Perfluorohexanesulfonic acid results in decreased expression of mRNA:
- ACACB, ACP1, ACVRL1, ADA, ADAM7, AFDN-DT, AKNA, ANKAR, ANKRD40, ANKS1B, APRT, ARHGAP4, ARHGEF9, ARL16, ASXL1, ATP1A1, ATP1A2, ATP5F1E, BAIAP3, BCLAF3, BRPF1, BTN3A1, BTN3A2, C1QTNF6, C3orf18, C3orf36, CAHM, CAMSAP2, CAPN10, CARD11, CBLB, CBLN4, CCAR2, CCDC69, CD22, CD3E, CDC37L1, CEP78, CLYBL, CMTM1, CNTNAP3B, COX20, CPZ, CRIPAK, CRTC3, CRYBA1, CSNK1A1P1, CTBP1, CTPS2, CXXC5, DARS1, DBIL5P2, DCHS1, DENND1C, DGLUCY, DIS3L, DNAJC24, DSC1, DVL1, DVL3, EEF1D, EEF1G, EEF2, EFNA4, EIF3D, EIF3J, ENGASE, ENO3, EPHB4, ERMP1, ERP27, F3, FAM168A, FASTK, FBRS, FBXL4, FBXO32, FBXO39, FBXO41, FBXW7, FGFR1OP2, FLT3LG, FUS, FYCO1, GATAD2A, GFAP, GJA10, GLI1, NOP53, GOLGA8A, GPR22, GPX8, HCRTR2, HDAC7, HEXD, HNRNPUL2, IDH3B, IFNL3, IGHD, IL27, INO80E, INPPL1, INTS7, ISCU, ITGAD, ITGAL, ITGB7, KAT6B, KCNN4, KLK15, KRTAP13-2, KRTAP5-8, LAT, LEMD1, LGALS9C, LRRC47, LRRK1, LTB, MAP3K14, MAZ, MCRIP1, METTL4, MFSD8, MIRLET7BHG, NCOR2, NELL2, NFATC1, NFATC3, NFKBIE, NFS1, NISCH, NKX1-2, NLRC5, NSUN2, NT5C, NT5C3A, NUFIP1, ODF2, OSGIN1, P2RY8, PACS2, PAX8, PCDHA1, PCSK4, PIK3C2B, PLS1, PLXNB2, PLXND1, POLR3H, PPARD (PMID 25812627)
- PPM1G, PPP1R14B, PRPF3, PRSS36, PYGM, QARS1, RAB11FIP4, RAB3IP, RABL6, RASGRP2, RBBP4, RBM14, RBM41, RPL10L, RPL13, RPL28, RPL3, RPL8, RPLP0, RPS2P32, RPUSD4, S100G, SBF1, SCARB1, SENP3, SERAC1, SETBP1, SFI1, SFMBT2, SGPL1, SHQ1, SLC25A13, SLC25A29, SLC25A6, SLC35F3, SLC37A1, SMAD3, SNX4, SPG7, STAB1, STUM, SUOX, SUPT16H, SURF6, SUSD4, SYTL2, TAP1, TBC1D10C, TCEA3, TCHP, TELO2, THNSL1, THOC7, TMEM138, TRIM42, TRMT1L, TRPV6, TTL, TYK2, UBE2Q1, ULK3, URM1, USP6, VILL, VPS33A, VPS37B, WASH2P, WBP4, WNT10B, WNT5A, YAE1, YTHDC1, ZAP70, ZC3H4, ZDHHC15, ZFYVE28, ZGPAT, ZGRF1, ZKSCAN5, ZMAT1, ZNF136, ZNF286A, ZNF337, ZNF609, ZNF614, ZNF615, ZNF629, ZNF850, ZNRF4, ZSCAN21 (PMID 25812627)
- ACAT2, ADH4, HMGCR (PMID 38117326)
- RAG1, RAG2 (PMID 36326898)
- CYP7A1 (PMID 23567314)

Perfluorohexanesulfonic acid results in increased expression of mRNA:
- ADAMTS20, ADGRE4P, AGR2, AMBP, APLF, ARHGEF38, ARMC10, ASB14, ASZ1, ATP6V0E1, BSPRY, C2orf72, CA6, CATSPERG, CCDC166, CDC42BPB, CDKN2C, CDKN2D, CLCA2, CLVS1, COX7A2L, CRYM, CSRP3, DDR2, DDX11, DGKB, DLG2, DNAAF5, DNAH6, DRC8, DRD5, DUSP13B, EFR3B, EGFEM1P, FBLL1, GABRG2, GNG13, GRM5, GRXCR1, HAUS4, HAVCR1, HOXB13, HSPG2, HTRA3, IFNA10, KCNJ10, KCNS3, KIRREL1, KMO, KRT16P2, LACC1, LINC00301, LOX, LRCH3, LRRC28, LY6S-AS1, MAGEA8, MAP3K9, MAT1A, MATN3, MCF2L2, MED12L, MIER3, MIR7-3HG, MISP, MMP8, MOAP1, MOCOS, MPL, MYOZ2, NCKAP1, NDRG4, NEXMIF, NUTM2D, ODAD2, OR51Q1, PBLD, PCDHA11, PCDHB16, PDE6C, PER3, PKD2L2, PLD1, PLXNA4, PPP2R3A, PSRC1, QNG1, RADIL, RASL11A, RBM26-AS1, REG4, RGS11, RGS6, RNASE2CP, RNASE3, RTF2, SCN1A, SERPINB10, SERTAD4, SHC4, SIAH3, SLC17A5, SLC26A7, SLC7A9, CBY2, STKLD1, TAS2R50, TMEM117, TNFSF15, TPD52L1, TRDN, TRIML2, TTC28-AS1, UBE4B, WFDC8, CCN4 (PMID 25812627)
- ABCB4, ACOX1, ACSL1, ALAS1, APOA5, CYP2B6, CYP3A4, CYP3A5, FABP1, GAPDH, GK, HMGCS2, HMOX1, HSD17B4, MBL2, NOS2, PDK4, PEX11A, PLIN2, POR, PPARD (PMID 23567314)
- ACOT2, EHHADH, GSTM3, HMGCS1, MTTP, NFE2L2, NR1I2, PCK2, PPARG, SCD, SLCO1B1, SOD1, SULT2A1, UGT1A1 (PMID 35337807)
- CCL20, CPT1A (PMID 38117326)
- TFF1 (PMID 33111528)

Perfluorohexanesulfonic acid results in decreased expression of protein:
- CSF1, FAS, HGF, PAR1, SPON1 (PMID 32916415)
- CDH1, CDKN1BA, ITGB1, TP53 (PMID 34843762)

Perfluorohexanesulfonic acid affects the expression of mRNA:
- ANGPTL4, APOA2, CPT1A, HADHA, TXNIP (PMID 23567314)

Perfluorohexanesulfonic acid results in increased expression of protein:
- CCND1, CDK6 (PMID 34843762)
- BDNF (PMID 34140927)

Perfluorohexanesulfonic acid affects the expression of protein:
- GDF2, PRSS2 (PMID 38537583)
- CDH5 (PMID 33677611)

Perfluorohexanesulfonic acid results in decreased activity of protein:
- CYP2C19, CYP2D6, CYP3A4 (PMID 35121066)

Perfluorohexanesulfonic acid binds to protein:
- PPARA (PMID 35752307)
- PPARG (PMID 24998974)

Perfluorohexanesulfonic acid results in increased phosphorylation of protein:
- MAPK1 (PMID 34843762)

Perfluorohexanesulfonic acid results in increased activity of protein:
- PPARA (PMID 28857218)

Interactions in context:
- [perfluorooctane sulfonic acid co-treated with perfluorooctanoic acid co-treated with perfluoro-n-nonanoic acid co-treated with perfluorohexanesulfonic acid] results in decreased expression of ACAT2 mRNA (PMID 38117326)
- [perfluorooctanoic acid co-treated with perfluorooctane sulfonic acid co-treated with perfluorohexanesulfonic acid] results in increased expression of ACOT12 mRNA (PMID 38603627)
- [perfluorooctane sulfonic acid co-treated with perfluorooctanoic acid co-treated with perfluorohexanesulfonic acid] results in decreased expression of ADH4 mRNA (PMID 38117326)
- [perfluorooctane sulfonic acid co-treated with perfluorooctanoic acid co-treated with perfluoro-n-nonanoic acid co-treated with perfluorohexanesulfonic acid] results in decreased expression of ADH4 mRNA (PMID 38117326)
- [perfluorooctanoic acid co-treated with perfluorooctane sulfonic acid co-treated with perfluorohexanesulfonic acid] results in increased expression of CACNA1F mRNA (PMID 38603627)
- [perfluorooctane sulfonic acid co-treated with perfluorooctanoic acid co-treated with perfluoro-n-nonanoic acid co-treated with perfluorohexanesulfonic acid] results in increased expression of CCL20 mRNA (PMID 38117326)
- [perfluorooctanoic acid co-treated with perfluorooctane sulfonic acid co-treated with perfluorohexanesulfonic acid] results in decreased expression of CLEC18A mRNA (PMID 38603627)
- [perfluorooctane sulfonic acid co-treated with perfluorooctanoic acid co-treated with perfluorohexanesulfonic acid] results in increased expression of CPT1A mRNA (PMID 38117326)
- [perfluorooctane sulfonic acid co-treated with perfluorooctanoic acid co-treated with perfluoro-n-nonanoic acid co-treated with perfluorohexanesulfonic acid] results in increased expression of CPT1A mRNA (PMID 38117326)
- [perfluorooctanoic acid co-treated with perfluorooctane sulfonic acid co-treated with perfluorohexanesulfonic acid] results in decreased expression of CRYBB3 mRNA (PMID 38603627)
- [perfluorooctanoic acid co-treated with perfluorooctane sulfonic acid co-treated with perfluorohexanesulfonic acid] results in increased expression of CT70 mRNA (PMID 38603627)
- [perfluorooctanoic acid co-treated with perfluorooctane sulfonic acid co-treated with perfluorohexanesulfonic acid] results in decreased expression of CXCL9 mRNA (PMID 38603627)
- [perfluorooctanoic acid co-treated with perfluorooctane sulfonic acid co-treated with perfluorohexanesulfonic acid] promotes the reaction [FSHB protein results in increased expression of CYP19A1 protein] (PMID 38603627)
- [perfluorooctane sulfonic acid co-treated with perfluorooctanoic acid co-treated with perfluorohexanesulfonic acid] results in increased expression of CYP2B6 mRNA (PMID 38117326)
- [perfluorooctane sulfonic acid co-treated with perfluorooctanoic acid co-treated with perfluoro-n-nonanoic acid co-treated with perfluorohexanesulfonic acid] results in increased expression of CYP2B6 mRNA (PMID 38117326)
- [perfluorooctane sulfonic acid co-treated with perfluorooctanoic acid co-treated with perfluorohexanesulfonic acid] results in increased expression of CYP3A4 mRNA (PMID 38117326)
- [perfluorooctane sulfonic acid co-treated with perfluorooctanoic acid co-treated with perfluoro-n-nonanoic acid co-treated with perfluorohexanesulfonic acid] results in increased expression of CYP3A4 mRNA (PMID 38117326)
- [perfluorohexanesulfonic acid binds to CYP3A7 protein] which results in decreased activity of CYP3A7 protein (PMID 36638633)
- [perfluorooctane sulfonic acid co-treated with perfluorooctanoic acid co-treated with perfluoro-n-nonanoic acid co-treated with perfluorohexanesulfonic acid] results in decreased expression of CYP7A1 mRNA (PMID 38117326)
- [perfluorooctanoic acid co-treated with perfluorooctane sulfonic acid co-treated with perfluorohexanesulfonic acid] results in decreased expression of DRC5 mRNA (PMID 38603627)
- perfluorohexanesulfonic acid inhibits the reaction [Estradiol results in increased expression of EGR3 mRNA] (PMID 33111528)
- perfluorohexanesulfonic acid binds to [ESR1 protein binds to Estradiol] (PMID 33111528)
- [perfluorooctane sulfonic acid co-treated with perfluorooctanoic acid co-treated with perfluorohexanesulfonic acid] results in increased expression of FABP1 mRNA (PMID 38117326)
- [perfluorooctane sulfonic acid co-treated with perfluorooctanoic acid co-treated with perfluoro-n-nonanoic acid co-treated with perfluorohexanesulfonic acid] affects the expression of FABP1 mRNA (PMID 38117326)
- [perfluorooctanoic acid co-treated with perfluorooctane sulfonic acid co-treated with perfluorohexanesulfonic acid] results in decreased expression of FBN3 mRNA (PMID 38603627)
- [perfluorooctanoic acid co-treated with perfluorooctane sulfonic acid co-treated with perfluorohexanesulfonic acid] results in increased expression of FGF20 mRNA (PMID 38603627)
- [Fluorocarbons results in increased abundance of perfluorohexanesulfonic acid] which results in decreased expression of GOT1 protein (PMID 37355130)
- [Fluorocarbons results in increased abundance of perfluorohexanesulfonic acid] which results in decreased expression of GPT protein (PMID 37355130)
- [perfluorooctanoic acid co-treated with perfluorooctane sulfonic acid co-treated with perfluorohexanesulfonic acid] results in decreased expression of H3-4 mRNA (PMID 38603627)
- [perfluorooctanoic acid co-treated with perfluorooctane sulfonic acid co-treated with perfluorohexanesulfonic acid] results in decreased expression of H4C12 mRNA (PMID 38603627)
- [perfluorooctane sulfonic acid co-treated with perfluorooctanoic acid co-treated with perfluoro-n-nonanoic acid co-treated with perfluorohexanesulfonic acid] results in decreased expression of HMGCR mRNA (PMID 38117326)
- [perfluorooctane sulfonic acid co-treated with perfluorooctanoic acid co-treated with perfluorohexanesulfonic acid] results in increased expression of HMGCS2 mRNA (PMID 38117326)
- [perfluorooctane sulfonic acid co-treated with perfluorooctanoic acid co-treated with perfluoro-n-nonanoic acid co-treated with perfluorohexanesulfonic acid] affects the expression of HMGCS2 mRNA (PMID 38117326)
- [perfluorooctanoic acid co-treated with perfluorooctane sulfonic acid co-treated with perfluorohexanesulfonic acid] results in increased expression of HNRNPCL4 mRNA (PMID 38603627)
- [perfluorooctanoic acid co-treated with perfluorooctane sulfonic acid co-treated with perfluorohexanesulfonic acid] results in increased expression of IL17B mRNA (PMID 38603627)
- [perfluorooctanoic acid co-treated with perfluorooctane sulfonic acid co-treated with perfluorohexanesulfonic acid] results in increased expression of KCNK7 mRNA (PMID 38603627)
- [perfluorooctanoic acid co-treated with perfluorooctane sulfonic acid co-treated with perfluorohexanesulfonic acid] results in decreased expression of LMNTD1 mRNA (PMID 38603627)
- [perfluorooctanoic acid co-treated with perfluorooctane sulfonic acid co-treated with perfluorohexanesulfonic acid] results in decreased expression of MCHR1 mRNA (PMID 38603627)
- [perfluorooctanoic acid co-treated with perfluorooctane sulfonic acid co-treated with perfluorohexanesulfonic acid] results in increased expression of MKI67 protein (PMID 38603627)
- [perfluorooctanoic acid co-treated with perfluorooctane sulfonic acid co-treated with perfluorohexanesulfonic acid] results in increased expression of MMP7 mRNA (PMID 38603627)
- [perfluorooctanoic acid co-treated with perfluorooctane sulfonic acid co-treated with perfluorohexanesulfonic acid] results in decreased expression of NOX4 mRNA (PMID 38603627)
- [perfluorooctanoic acid co-treated with perfluorooctane sulfonic acid co-treated with perfluorohexanesulfonic acid] results in increased expression of OPN5 mRNA (PMID 38603627)
- [perfluorooctane sulfonic acid co-treated with perfluorooctanoic acid co-treated with perfluorohexanesulfonic acid] results in increased expression of PDK4 mRNA (PMID 38117326)
- [perfluorooctane sulfonic acid co-treated with perfluorooctanoic acid co-treated with perfluoro-n-nonanoic acid co-treated with perfluorohexanesulfonic acid] affects the expression of PDK4 mRNA (PMID 38117326)
- [perfluorooctane sulfonic acid co-treated with perfluorooctanoic acid co-treated with perfluorohexanesulfonic acid] results in increased expression of PLIN2 mRNA (PMID 38117326)
- [perfluorooctane sulfonic acid co-treated with perfluorooctanoic acid co-treated with perfluoro-n-nonanoic acid co-treated with perfluorohexanesulfonic acid] results in increased expression of PLIN2 mRNA (PMID 38117326)
- [perfluorooctanoic acid co-treated with perfluorooctane sulfonic acid co-treated with perfluorohexanesulfonic acid] results in increased expression of PMCH mRNA (PMID 38603627)
- [perfluorooctane sulfonic acid co-treated with perfluorooctanoic acid co-treated with perfluorohexanesulfonic acid] results in increased expression of POR mRNA (PMID 38117326)
- [perfluorooctane sulfonic acid co-treated with perfluorooctanoic acid co-treated with perfluoro-n-nonanoic acid co-treated with perfluorohexanesulfonic acid] results in increased expression of POR mRNA (PMID 38117326)
- [perfluorooctanoic acid co-treated with perfluorooctane sulfonic acid co-treated with perfluorohexanesulfonic acid] results in decreased expression of POU3F1 mRNA (PMID 38603627)
- perfluorohexanesulfonic acid binds to and results in decreased activity of PTPN11 protein (PMID 27572461)
- [perfluorooctanoic acid co-treated with perfluorooctane sulfonic acid co-treated with perfluorohexanesulfonic acid] results in increased expression of PYY mRNA (PMID 38603627)
- [perfluorooctanoic acid co-treated with perfluorooctane sulfonic acid co-treated with perfluorohexanesulfonic acid] results in increased expression of RFPL4A mRNA (PMID 38603627)
- [perfluorooctanoic acid co-treated with perfluorooctane sulfonic acid co-treated with perfluorohexanesulfonic acid] results in increased expression of RIMBP3C mRNA (PMID 38603627)
- [perfluorooctanoic acid co-treated with perfluorooctane sulfonic acid co-treated with perfluorohexanesulfonic acid] results in decreased expression of SAP25 mRNA (PMID 38603627)
- [perfluorooctanoic acid co-treated with perfluorooctane sulfonic acid co-treated with perfluorohexanesulfonic acid] results in decreased expression of SCT mRNA (PMID 38603627)
- [perfluorooctanoic acid co-treated with perfluorooctane sulfonic acid co-treated with perfluorohexanesulfonic acid] results in increased expression of SDR9C7 mRNA (PMID 38603627)
- [perfluorooctanoic acid co-treated with perfluorooctane sulfonic acid co-treated with perfluorohexanesulfonic acid] results in increased expression of SIGLEC14 mRNA (PMID 38603627)
- SLC10A1 protein results in increased transport of perfluorohexanesulfonic acid (PMID 26001962)
- [perfluorooctanoic acid co-treated with perfluorooctane sulfonic acid co-treated with perfluorohexanesulfonic acid] results in increased expression of SLC17A8 mRNA (PMID 38603627)
- SLC22A11 protein results in increased transport of perfluorohexanesulfonic acid (PMID 36436016)
- [perfluorooctanoic acid co-treated with perfluorooctane sulfonic acid co-treated with perfluorohexanesulfonic acid] results in increased expression of SLC22A2 mRNA (PMID 38603627)
